L-trihomomethionine + reduced [NADPH--hemoprotein reductase] + O2 = N-hydroxy-L-trihomomethionine + oxidized [NADPH--hemoprotein reductase] + H2O + 2 H(+)
Rhea reaction RHEA:25711

Left side:
- L-trihomomethionine [L-trihomomethionine zwitterion]: CHEBI:134633; formula C8H17NO2S, charge 0; SMILES CSCCCCC[C@H]([NH3+])C(=O)[O-]
- reduced [NADPH--hemoprotein reductase]: GENERIC:11964; reactive part FMNH2 (CHEBI:57618)
- O2 [dioxygen]: CHEBI:15379; formula O2, charge 0; SMILES O=O
Right side:
- N-hydroxy-L-trihomomethionine [N-hydroxy-L-trihomomethioninate]: CHEBI:134666; formula C8H16NO3S, charge -1; SMILES CSCCCCC[C@H](NO)C(=O)[O-]
- oxidized [NADPH--hemoprotein reductase]: GENERIC:11965; reactive part FMN (CHEBI:58210)
- H2O [water]: CHEBI:15377; formula H2O, charge 0; SMILES O
- 2 x H(+) [hydron]: CHEBI:15378; formula H, charge 1; SMILES [H+]
Reaction SMILES (left to right): CSCCCCC[C@H]([NH3+])C(=O)[O-].CC1=C(C)C=C2C(=C1)NC1=C(NC(=O)NC1=O)N2C[C@H](O)[C@H](O)[C@H](O)COP(=O)([O-])[O-].O=O>>CSCCCCC[C@H](NO)C(=O)[O-].CC1=C(C)C=C2C(=C1)/N=C1/C(=O)[N-]C(=O)N=C1N2C[C@H](O)[C@H](O)[C@H](O)COP(=O)([O-])[O-].[H]O[H].[H+].[H+]
Status: approved, chemically balanced.
Cross-references: MetaCyc RXN-13021
Comment: RHEA:25711 part of RHEA:32723
Specific form of: an L-polyhomomethionine + reduced [NADPH--hemoprotein reductase] + O2 = an L-N-hydroxypolyhomomethionine + oxidized [NADPH--hemoprotein reductase] + H2O + 2 H(+) (RHEA:24320)

Literature: PMID:12609033, PMID:11133994
